CI 1044
Rattus norvegicus, Comparative Toxicogenomics Database, MeSH C418118

CI 1044 results in increased expression of mRNA:
- Akr1c14, Bmal1, C1qb, C1s, C3, C4bpa, Calb1, Ccr5, Cd14, Cd38, Cebpd, Clec10a, Cp, Crem, Cxcl1, Cyp1b1, Dmbt1, Ednrb, Fcgr2b, Fcgr2a, Fgg, Fosl2, Gabbr1, Gch1, Glul, Gpx3, Hmgcs2, Hmox1, Hspa1a, Ier3, Il18, Il6, Jak2, Junb, Krt18, Krt8, Lbp, Lcn2, Litaf, Map3k8, Mgp, Mt1a, Myc, Nfkbia, Nr4a3, Oplah, Pde3a, Pde3b, Pde4c, Pde4d, Pdk4, Pla1a, Pla2g2a, Plat, Plpp1, Prdx6, Ptgis, Pvr, S100a8, S100a9, Sdc4, Selp, Serpina3n, Serpine1, Sgk1, Slc1a3, Slc28a2, Slc7a1, Socs3, Sod2, Stat3, Tf, Tgfbr2, Timp1, Trh, Ugdh, Wfdc18, Xdh, Zfp36 (PMID 17569694)

CI 1044 results in increased expression of protein:
- Crp, Timp1 (PMID 17569694)
